González-Domenech2012_MetabolicNetwork_iCG230 (BioModels MODEL1110130001): Arginine and Proline Metabolism
Organism: Blattabacterium cuenoti
13 reactions and 12 genes.

- N2-Acetyl-L-ornithine_C7H14N2O3 + 2-Oxoglutarate ⇌ N-Acetyl-L-glutamate 5-semialdehyde_C7H10NO4 + L-Glutamate_C5H8NO4 in the cytosol. acetylornithine transaminase (EC 2.6.1.11), encoded by (BPLAN_325) or (BPLAN_012). PMID 19880743.
- N-Acetyl-L-glutamate 5-semialdehyde_C7H10NO4 + Nicotinamide adenine dinucleotide phosphate_C21H25N7O17P3 + Phosphate_HO4P ⇌ N-Acetyl-L-glutamyl 5-phosphate_C7H9NO8P + H+_H + Nicotinamide adenine dinucleotide phosphate - reduced_C21H26N7O17P3 in the cytosol. N-acetyl-g-glutamyl-phosphate reductase (EC 1.2.1.38), encoded by BPLAN_326. PMID 19880743.
- L-Arginine_C6H15N4O2 + H+_H → Agmatine_C5H16N4 + CO2_CO2 in the cytosol. arginine decarboxylase (EC 4.1.1.19), encoded by BPLAN_573. PMID 19880743.
- Agmatine_C5H16N4 + H2O_H2O → Putrescine_C4H14N2 + Urea_CH4N2O in the cytosol. agmatinase (EC 3.5.3.11), encoded by BPLAN_574. PMID 19880743.
- N-Acetyl-L-glutamate 5-semialdehyde_C7H10NO4 + H2O_H2O → Acetate_C2H3O2 + L-Glutamate 5-semialdehyde_C5H9NO3 in the cytosol. N-acetylornithine deacetylase, encoded by BPLAN_320. PMID 19880743.
- L-Glutamate 5-semialdehyde_C5H9NO3 → 1-Pyrroline-5-carboxylate + H+_H + H2O_H2O in the cytosol. L-glutamate 5-semialdehyde dehydratase (spontaneous), no gene assigned.
- N2-Acetyl-L-ornithine_C7H14N2O3 + H2O_H2O → Acetate_C2H3O2 + Ornithine_C5H13N2O2 in the cytosol. acetylornithine deacetylase (EC 3.5.1.16), encoded by BPLAN_320. PMID 19880743.
- Carbamoyl phosphate_CH2NO5P + Ornithine_C5H13N2O2 → L-Citrulline_C6H13N3O3 + H+_H + Phosphate_HO4P in the cytosol. ornithine carbamoyltransferase (EC 2.1.3.3), encoded by BPLAN_322. PMID 19880743.
- L-Aspartate_C4H6NO4 + ATP_C10H12N5O13P3 + L-Citrulline_C6H13N3O3 → AMP_C10H12N5O7P + N(omega)-(L-Arginino)succinate_C10H17N4O6 + H+_H + Diphosphate_HO7P2 in the cytosol. argininosuccinate synthase (EC 6.3.4.5), encoded by BPLAN_327. PMID 19880743.
- N(omega)-(L-Arginino)succinate_C10H17N4O6 → L-Arginine_C6H15N4O2 + Fumarate_C4H2O4 in the cytosol. argininosuccinate lyase (EC 4.3.2.1), encoded by BPLAN_276. PMID 19880743.
- 2 ATP_C10H12N5O13P3 + L-Glutamine_C5H10N2O3 + H2O_H2O + Bicarbonate_CHO3 → 2 ADP_C10H12N5O10P2 + Carbamoyl phosphate_CH2NO5P + L-Glutamate_C5H8NO4 + 2 H+_H + Phosphate_HO4P in the cytosol. carbamoyl-phosphate synthase (glutamine-hydrolysing) (EC 6.3.5.5), encoded by BPLAN_324 and BPLAN_323. PMID 19880743.
- Acetyl-CoA_C23H34N7O17P3S + L-Glutamate_C5H8NO4 → N-Acetyl-L-glutamate_C7H9NO5 + Coenzyme A_C21H32N7O16P3S + H+_H in the cytosol. N-acetylglutamate synthase (EC 2.3.1.1), no gene assigned.
- N-Acetyl-L-glutamate_C7H9NO5 + ATP_C10H12N5O13P3 → N-Acetyl-L-glutamyl 5-phosphate_C7H9NO8P + ADP_C10H12N5O10P2 in the cytosol. acetylglutamate kinase (EC 2.7.2.8), encoded by BPLAN_321. PMID 19880743.